3-deoxy-D-manno-octulosonate biosynthesis: steps and enzymes across species

Class: Carbohydrate biosynthesis. Curated in 320 organisms.

Sub-pathway: 3-deoxy-D-manno-octulosonate from D-ribulose 5-phosphate
Step 1 of 3:
- Arabinose 5-phosphate isomerase KdsD (EC 5.3.1.13), 9 proteins: D-arabinose 5-phosphate = D-ribulose 5-phosphate
Step 2 of 3:
- 2-dehydro-3-deoxyphosphooctonate aldolase (EC 2.5.1.55), 316 proteins: D-arabinose 5-phosphate + phosphoenolpyruvate + H2O = 3-deoxy-alpha-D-manno-2-octulosonate-8-phosphate + phosphate
- 2-dehydro-3-deoxyphosphooctonate aldolase 1 (EC 2.5.1.55), 2 proteins: D-arabinose 5-phosphate + phosphoenolpyruvate + H2O = 3-deoxy-alpha-D-manno-2-octulosonate-8-phosphate + phosphate
- 2-dehydro-3-deoxyphosphooctonate aldolase 2 (EC 2.5.1.55), 2 proteins: D-arabinose 5-phosphate + phosphoenolpyruvate + H2O = 3-deoxy-alpha-D-manno-2-octulosonate-8-phosphate + phosphate
Step 3 of 3:
- 3-deoxy-D-manno-octulosonate 8-phosphate phosphatase KdsC (EC 3.1.3.45), 8 proteins: 3-deoxy-alpha-D-manno-2-octulosonate-8-phosphate + H2O = 3-deoxy-alpha-D-manno-oct-2-ulosonate + phosphate
